MNXR135250: Delta(24(24(1)))-sterol reductase

Reaction: AH2 (MNXM1102421) + ergosta-5,7,22,24(28)-tetraen-3beta-ol (MNXM1109) = A (MNXM35) + ergosterol (MNXM741449)
Not balanced or not checked.
EC numbers: 1.3.1.71 (Delta(24(24(1)))-sterol reductase)

The same reaction in each source database:
- ModelSEED rxn06450: Ergosterol + A = 2 H+ + 5,7,22,24(28)-Ergostatetraenol + AH2
